Satellite: Myostatin
Organism: Homo sapiens
SIGNOR pathway: SIGNOR-SM

Myostatin regulates muscle differentiation via SMAD2 and SMAD3 while follistatin counterbalances this negative modulation. Myostatin binds its receptor ActRIIB. Activated receptor phosphorylates SMAD2 or SMAD3. Phosphorylated SMADs form a heterocomplex with SMAD4 and translocate into the nucleus where they interfere with MYOD1 transcriptional activity and expression. This inhibition results in myogenic differentiation failure.

Causal relations, from stimulus to outcome:
SMAD3 (SMAD family member 3) is a component of SMAD3/SMAD4 (complex).
  Evidence (PMID 9843571; Homo sapiens): TGF-beta treatment initiates a kinase cascade that results in the phosphorylation of Smad3, followed by its heteromerization with Smad4 and subsequent translocation into the nucleus.

SMAD4 (SMAD family member 4) is a component of SMAD3/SMAD4 (complex).
  Evidence (PMID 9843571; Homo sapiens): TGF-beta treatment initiates a kinase cascade that results in the phosphorylation of Smad3, followed by its heteromerization with Smad4 and subsequent translocation into the nucleus.

SMAD4 is a component of SMAD2/SMAD4 (complex).
  Evidence (PMID 11274206; Homo sapiens): the receptor-regulated Smad, such as Smad2, forms a heterocomplex with the co-mediator Smad, Smad4

SMAD2 (SMAD family member 2) is a component of SMAD2/SMAD4 (complex); regulator modified by phosphorylation:Ser465;Ser467.
  Evidence (PMID 11274206; Homo sapiens): the receptor-regulated Smad, such as Smad2, forms a heterocomplex with the co-mediator Smad, Smad4

SMAD3 up-regulates the activity of SMAD3 by binding.
  Evidence (PMID 9670020; Chlorocebus aethiops): Smad2 and Smad3 form homo-oligomers upon phosphorylation by the constitutively active TGF-beta type I receptor, and this oligomerization does not require Smad4

SMAD3 up-regulates the activity of SMAD4 by binding.
  Evidence (PMID 9843571; Homo sapiens): TGF-² treatment initiates a kinase cascade that results in the phosphorylation of Smad3, followed by its heteromerization with Smad4 and subsequent translocation into the nucleus.

SMAD3 down-regulates the activity of MYOD1 by binding.
  Evidence (PMID 11711431; Mus musculus, C2C12 cell): We show that the TGF-beta intracellular effector Smad3, but not Smad2, mediates the inhibition of myogenic differentiation in MyoD-expressing C3H10T1/2 cells and C2C12 myoblasts by repressing the activity of the MyoD family of transcriptional factors.

MYOD1 (Myoblast determination protein 1) increases the expression of FST by transcriptional regulation (indirect).
  Evidence (PMID 15130492; Mus musculus, C2C12 cell): MyoD, CREB, and NFAT Mediate the Transcriptional Activation of the Follistatin Promoter Induced by TSA

MYOD1 up-regulates Skeletal_muscle_differentiation (phenotype) (indirect).
  Evidence (PMID 8288123; Homo sapiens): The myogenic regulators myod, myogenin, myf5, and mrf4 share -80% amino acid identity within a basic helix-loop-helix (bHLH) motif that mediates dimerization and dna binding. [...] myogenic bHLH proteins form heterodimers with ubiquitous bHLH proteins, known as e proteins, and activate the transcription of muscle-specific genes by binding to the e-box consensus sequence (canntg) in muscle gene promoters and enhancers.

SMAD3/SMAD4 (complex: SMAD3, SMAD4) down-regulates the activity of MYOD1 by transcriptional regulation (indirect).
  Evidence (PMID 12244043; Homo sapiens): Taken together, these results suggest that myostatin inhibits MyoD activity and expression via Smad 3 resulting in the failure of the myoblasts to differentiate into myotubes

SMAD3/SMAD4 (complex) down-regulates the activity of MYOD1 by binding.
  Evidence (PMID 12244043; Homo sapiens): Taken together, these results suggest that myostatin inhibits MyoD activity and expression via Smad 3 resulting in the failure of the myoblasts to differentiate into myotubes

SMAD3/SMAD4 (complex) down-regulates Skeletal_muscle_differentiation (phenotype) (indirect).
  Evidence (PMID 12244043; Homo sapiens): Taken together, these results suggest that myostatin inhibits MyoD activity and expression via Smad 3 resulting in the failure of the myoblasts to differentiate into myotubes

FST (Follistatin) down-regulates the activity of MSTN by binding.
  Evidence (PMID 24627466; Mus musculus): Follistatin (FST) is a member of the tissue growth factor beta family and is a secreted glycoprotein that antagonizes many members of the family, including activin A, growth differentiation factor 11, and myostatin. FST315-deltaHBS-Fc induced improvements in muscle repair after injury/atrophy by modulating the early inflammatory phase allowing for increased macrophage density, and Pax7-positive cells leading to an accelerated restoration of myofibers and muscle function.
  Evidence (PMID 11459935; Mus musculus): Binding of myostatin to Act RIIB could be inhibited by the activin-binding protein follistatin and, at higher concentrations, by the myostatin propeptide. T

MSTN (Growth/differentiation factor 8) up-regulates the activity of ACVR2B by binding.
  Evidence (PMID 11459935; Mus musculus): The purified C-terminal myostatin dimer was capable of binding the activin type II receptors, Act RIIB and, to a lesser extent, Act RIIA

ACVR2B (Activin receptor type-2B) up-regulates the activity of SMAD3 by phosphorylation.
  Evidence (PMID 21966641; Mus musculus): It has been suggested that binding of myostatin to the ActRIIB results in the phosphorylation of two serine residues of Smad2 or Smad3 at COOH domains

ACVR2B up-regulates the activity of SMAD2 by phosphorylation.
  Evidence (PMID 21966641; Mus musculus): It has been suggested that binding of myostatin to the ActRIIB results in the phosphorylation of two serine residues of Smad2 or Smad3 at COOH domains

SMAD2 up-regulates the activity of SMAD4 by binding; regulator modified by phosphorylation:Ser465;Ser467.
  Evidence (PMID 11274206; Homo sapiens): the receptor-regulated Smad, such as Smad2, forms a heterocomplex with the co-mediator Smad, Smad4

SMAD2 up-regulates the activity of SMAD2 by binding.
  Evidence (PMID 9670020; Homo sapiens): Smad2 and Smad3 form homo-oligomers upon phosphorylation by the constitutively active TGF-beta type I receptor, and this oligomerization does not require Smad4

Genes: ACVR2B, FST, MSTN, MYOD1, SMAD2, SMAD3, SMAD4